MNXR106009: Major Facilitator(MFS)

Reaction: all-trans-retinoate [side 1] + 2-oxoglutarate [side 2] = all-trans-retinoate [side 2] + 2-oxoglutarate [side 1]
Mass and charge balanced. Transport between compartments.
Compounds:
- all-trans-retinoate (MNXM1364381; chebi:35291), C20H27O2, charge -1, SMILES CC1=C(/C=C/C(C)=C/C=C/C(C)=C/C(=O)[O-])C(C)(C)CCC1
- 2-oxoglutarate (MNXM1368744; chebi:16810), C5H4O5, charge -2, SMILES O=C([O-])CCC(=O)C(=O)[O-]
EC numbers: 2.A.1.13.1

The same reaction in each source database:
- BiGG r2107 (Major Facilitator(MFS)): 2-Oxoglutarate [cytosol] + Retinoate [extracellular] = 2-Oxoglutarate [extracellular] + Retinoate [cytosol]
- VMH r2107: 2-Oxoglutarate [extracellular] + all-trans-retinoate [cytosol] => 2-Oxoglutarate [cytosol] + all-trans-retinoate [extracellular]
